WNT2B: pathway-derived functional interactions
Reactome functional interaction network. Organism: Homo sapiens.

WNT2B acts on [catalysis] CTNNB1, DVL1, DVL2, DVL3.
WNT2B is functionally linked, without direction, to [same complex, shared input] FZD1, FZD10, FZD2, FZD3, FZD4, FZD5, FZD6, FZD7, FZD8, FZD9, LRP5, LRP6.
WNT2B is inhibited by (-) [inhibition] CER1, SFRP4.